MNXR101072: Degradation of proteoglycan linkage region, lysosomal

Reaction: Chondroitin sulfate A (GalNAc4S-GlcA), degradation product 5 (MNXM10938) + 4 H2O (WATER) = D-glucuronate (MNXM1105765) + 2 D-Galactose (MNXM1364488) + D-xylose (MNXM169454) + sulfate (MNXM58)
Not balanced or not checked.

The same reaction in each source database:
- BiGG LINKDEG2ly (Degradation of proteoglycan linkage region, lysosomal): 2 D-Galactose + D-Glucuronate + H+ + Sulfate + D-Xylose = Chondroitin sulfate A (GalNAc4S-GlcA), degradation product 5 + 4 H2O H2O
